Organism: Bacillus anthracis (strain CDC 684 / NRRL 3495)

Regulator: Arginine repressor, gene argR (BAMEG_4434), UniProt C3LJU9
  Location: Cytoplasm
  Function: Regulates arginine biosynthesis genes.

Sub-pathway: N(2)-acetyl-L-ornithine from L-glutamate
Step 2 of 4: Acetylglutamate kinase, gene argB (BAMEG_4392), UniProt C3LJQ7, EC 2.7.2.8
  N-acetyl-L-glutamate + ATP = N-acetyl-L-glutamyl 5-phosphate + ADP [RHEA:14629]
  Location: Cytoplasm
  Evidence for the pathway: by sequence model
Step 3 of 4: N-acetyl-gamma-glutamyl-phosphate reductase, gene argC (BAMEG_4394), UniProt C3LJQ9, EC 1.2.1.38
  N-acetyl-L-glutamate 5-semialdehyde + phosphate + NADP(+) = N-acetyl-L-glutamyl 5-phosphate + NADPH + H(+) [RHEA:21588]
  Location: Cytoplasm
  Evidence for the pathway: by sequence model

Sub-pathway: carbamoyl phosphate from bicarbonate
Step 1 of 1: Carbamoyl phosphate synthase large chain, gene carB (BAMEG_0606), UniProt C3L740, EC 6.3.4.16, 6.3.5.5
  hydrogencarbonate + L-glutamine + 2 ATP + H2O = carbamoyl phosphate + L-glutamate + 2 ADP + phosphate + 2 H(+) [RHEA:18633]
  hydrogencarbonate + NH4(+) + 2 ATP = carbamoyl phosphate + 2 ADP + phosphate + 2 H(+) [RHEA:18029]
  Cofactors: Mg(2+), Mn(2+)
  Evidence for the pathway: by sequence model

Sub-pathway: L-arginine from L-ornithine and carbamoyl phosphate
Step 2 of 3: Argininosuccinate synthase, gene argG (BAMEG_4912), UniProt C3L9T6, EC 6.3.4.5
  L-citrulline + L-aspartate + ATP = 2-(N(omega)-L-arginino)succinate + AMP + diphosphate + H(+) [RHEA:10932]
  Location: Cytoplasm
  Evidence for the pathway: by sequence model
Step 3 of 3: Argininosuccinate lyase, gene argH (BAMEG_4911), UniProt C3L913, EC 4.3.2.1
  2-(N(omega)-L-arginino)succinate = fumarate + L-arginine [RHEA:24020]
  Location: Cytoplasm
  Evidence for the pathway: by sequence model

Pathway: L-arginine biosynthesis (amino-acid biosynthesis) in Bacillus anthracis (strain CDC 684 / NRRL 3495).
